Relations of Homo sapiens LINC00412 in Comparative Toxicogenomics Database, through Pathway Commons

LINC00412 is affected by S-(1,2-dichlorovinyl)-L-cysteine [PMID 35811015].